3-Hydroxy-5-methylhex-4-enoyl-CoA (cpd15173) in ModelSEED biochemistry

formula C28H42N7O18P3S, charge -4, mass 890.0; SMILES CC(C)=CC(O)CC(=O)SCCNC(=O)CCNC(=O)[C@H](O)C(C)(C)COP(=O)([O-])OP(=O)([O-])OC[C@H]1O[C@@H](n2cnc3c(N)ncnc32)[C@H](O)[C@@H]1OP(=O)([O-])[O-]; InChIKey OLZYNLSKRKFUJC-FPVIQYCMSA-J

KEGG C16469; MetaCyc CPD-12905

Formed in:
- H2O + (2E)-5-Methylhexa-2,4-dienoyl-CoA <=> 3-Hydroxy-5-methylhex-4-enoyl-CoA (rxn07882, EC 4.2.1.-, 4.2.1.17)
Consumed in:
- NAD + 3-Hydroxy-5-methylhex-4-enoyl-CoA <=> NADH + H+ + 5-Methyl-3-oxo-4-hexenoyl-CoA (rxn07883, EC 1.1.1.35)
- 3-Hydroxy-5-methylhex-4-enoyl-CoA + Acceptor <=> 5-Methyl-3-oxo-4-hexenoyl-CoA + Donor-H2 (rxn22232, EC 1.1.1.-)